MAN2C1: pathway-derived functional interactions
Reactome functional interaction network. Organism: Homo sapiens.

MAN2C1 is acted on by [activation] MAN1A1, MAN1C1.